STM_v1_0: Methylglyoxal Metabolism
Organism: Salmonella enterica subsp. enterica serovar Typhimurium str. LT2
8 reactions and 8 genes.

1. Aminoacetone:oxygen oxidoreductase(deaminating)(flavin-containing) (AACTOOR), EC 1.4.3.4, 1.4.3.21, 1.4.3.6
   Aminoacetone + H2O + O2 -> Hydrogen peroxide + Methylglyoxal + Ammonium  (cytosol)

2. Aldose reductase (methylglyoxal) (ALR2), EC 1.1.1.-
   H+ + Methylglyoxal + NADPH -> Acetol cytosol + NADP+  (cytosol)
   Genes: yqhE or yafB or STM1288

3. Glyoxalase III (GLYOX3), EC 4.2.1.130
   H2O + Methylglyoxal -> H+ + D-Lactate  (cytosol)

4. D-Lactaldehyde:NAD+ 1-oxidoreductase (LALDO2x), EC 1.1.1.79, 1.1.1.78
   H+ + Methylglyoxal + NADH -> D-Lactaldehyde + NAD+  (cytosol)
   Genes: gldA

5. Lacaldehyde reductase (R-propane-1,2-diol forming) (LCARR), EC 1.1.1.77
   H+ + D-Lactaldehyde + NADH <-> (R)-Propane-1,2-diol + NAD+  (cytosol)

6. Lactoylglutathione lyase (LGTHL), EC 4.4.1.5
   Reduced glutathione + Methylglyoxal -> (R)-S-Lactoylglutathione  (cytosol)
   Genes: gloA or yaeR

7. Hydroxyacylglutathione hydrolase (GLYOX), EC 3.1.2.6
   H2O + (R)-S-Lactoylglutathione -> Reduced glutathione + H+ + D-Lactate  (cytosol)
   Genes: gloB

8. Methylglyoxal synthase (MGSA), EC 4.2.3.3
   Dihydroxyacetone phosphate -> Methylglyoxal + Phosphate  (cytosol)
   Genes: mgsA

Genes: yqhE, yafB, STM1288, gloB, gldA, gloA, yaeR, mgsA